The Alliance for Cellular Signaling Plasmid Collection
The Alliance for Cellular Signaling Plasmid Collection. Joelle R. Zavzavadjian, et al. Mol Cell Proteomics. ;6(3):413-424. PMC3579516, F5

ORF-T form contains the stop codon, whereas ORF-N form lacks the stop codon. ORF sequence is transferred to expression vectors via LR recombination. The T form is CFP- or YFP-tagged at the N terminus; the N form is CFP- or YFP-tagged at the C terminus.
